MNXR157325: Fatty Acid Beta Oxidation (C11->C9), Mitochondrial

Reaction: NADH + acetyl-CoA + nonanoyl-CoA + FADH2 + 3 H(+) = undecanoyl-CoA + FAD + CoA + NAD(+) + H2O
Mass and charge balanced.
Compounds:
- NADH (MNXM10; chebi:57945), C21H27N7O14P2, charge -2, SMILES NC(=O)C1=CN([C@@H]2O[C@H](COP(=O)([O-])OP(=O)([O-])OC[C@H]3O[C@@H](N4C=NC5=C4N=CN=C5N)[C@H](O)[C@@H]3O)[C@@H](O)[C@H]2O)C=CC1
- acetyl-CoA (MNXM1104266; chebi:57288), C23H34N7O17P3S, charge -4, SMILES CC(=O)SCCNC(=O)CCNC(=O)[C@H](O)C(C)(C)COP(=O)([O-])OP(=O)([O-])OC[C@H]1O[C@@H](N2C=NC3=C2N=CN=C3N)[C@H](O)[C@@H]1OP(=O)([O-])[O-]
- nonanoyl-CoA (MNXM1104669; chebi:76291), C30H48N7O17P3S, charge -4, SMILES CCCCCCCCC(=O)SCCNC(=O)CCNC(=O)[C@H](O)C(C)(C)COP(=O)([O-])OP(=O)([O-])OC[C@H]1O[C@@H](N2C=NC3=C2N=CN=C3N)[C@H](O)[C@@H]1OP(=O)([O-])[O-]
- FADH2 (MNXM1105762; chebi:58307), C27H33N9O15P2, charge -2, SMILES CC1=CC2=C(C=C1C)N(C[C@H](O)[C@H](O)[C@H](O)COP(=O)([O-])OP(=O)([O-])OC[C@H]1O[C@@H](N3C=NC4=C3N=CN=C4N)[C@H](O)[C@@H]1O)C1=C(N2)C(=O)NC(=O)N1
- H(+) (MNXM1; mnx:PROTON), H, charge 1, SMILES [H+]
- undecanoyl-CoA (MNXM1104752; chebi:77547), C32H52N7O17P3S, charge -4, SMILES CCCCCCCCCCC(=O)SCCNC(=O)CCNC(=O)[C@H](O)C(C)(C)COP(=O)([O-])OP(=O)([O-])OC[C@H]1O[C@@H](N2C=NC3=C2N=CN=C3N)[C@H](O)[C@@H]1OP(=O)([O-])[O-]
- FAD (MNXM1364149; chebi:57692), C27H33N9O15P2, charge 0, SMILES CC1=CC2=C(C=C1C)N(C[C@H](O)[C@H](O)[C@H](O)COP(=O)(O)OP(=O)(O)OC[C@H]1O[C@@H](N3C=NC4=C3N=CN=C4N)[C@H](O)[C@@H]1O)C1=NC(=O)NC(=O)C1=N2
- CoA (MNXM727276; chebi:57287), C21H32N7O16P3S, charge -4, SMILES CC(C)(COP(=O)([O-])OP(=O)([O-])OC[C@H]1O[C@@H](N2C=NC3=C2N=CN=C3N)[C@H](O)[C@@H]1OP(=O)([O-])[O-])[C@@H](O)C(=O)NCCC(=O)NCCS
- NAD(+) (MNXM8; chebi:57540), C21H26N7O14P2, charge -1, SMILES NC(=O)C1=CC=C[N+]([C@@H]2O[C@H](COP(=O)([O-])OP(=O)([O-])OC[C@H]3O[C@@H](N4C=NC5=C4N=CN=C5N)[C@H](O)[C@@H]3O)[C@@H](O)[C@H]2O)=C1
- H2O (WATER; mnx:WATER), H2O, charge 0, SMILES [H]O[H]

The same reaction in each source database:
- BiGG FAOXC11C9m (Fatty Acid Beta Oxidation (C11->C9), Mitochondrial): Acetyl-CoA + Flavin adenine dinucleotide reduced + H+ + Nicotinamide adenine dinucleotide - reduced + Nonanoyl Coenzyme A = Coenzyme A + Flavin adenine dinucleotide oxidized + H2O H2O + Nicotinamide adenine dinucleotide + Undecanoyl Coenzyme A
- VMH FAOXC11C9m: Water + Nicotinamide adenine dinucleotide + Coenzyme A + Flavin adenine dinucleotide oxidized + undecanoylcoa => h + Nicotinamide adenine dinucleotide - reduced + Acetyl-CoA + Flavin adenine dinucleotide reduced + nonanoylcoa
